Amino acid metabolism: Lysine degradation in Plasmodium berghei
Subsystem of iAM_Pb448, a genome-scale metabolic model of Plasmodium berghei. It holds 1 reaction and 1 gene.
The model file names no subsystems; reactions are grouped by the subsystem or pathway that their identifiers have in BiGG, VMH, KEGG or MetaCyc, so a group may be only a fragment of its pathway.

reaction | equation | compartment | EC | gene rule | PMID
L-lysine-alpha-ketoglutarate reductase | 2-Oxoglutarate + H+ + L-Lysine + NADPH → H2O + NADP+ + L Saccharopine | cytosol | - | PBANKA_031550 | -